5,7-dihydroxy-6-methoxy-2-phenylchromen-4-one
Mus musculus, Comparative Toxicogenomics Database, MeSH C080669

Interactions in context:
- 5,7-dihydroxy-6-methoxy-2-phenylchromen-4-one inhibits the reaction [Ethanol results in increased expression of CXCL15 protein] (PMID 29476730)
- HIF1A protein inhibits the reaction [5,7-dihydroxy-6-methoxy-2-phenylchromen-4-one inhibits the reaction [Ethanol results in increased expression of CXCL15 protein]] (PMID 29476730)
- 5,7-dihydroxy-6-methoxy-2-phenylchromen-4-one inhibits the reaction [Ethanol results in increased expression of FASN protein] (PMID 29476730)
- HIF1A protein inhibits the reaction [5,7-dihydroxy-6-methoxy-2-phenylchromen-4-one inhibits the reaction [Ethanol results in increased expression of FASN protein]] (PMID 29476730)
- 5,7-dihydroxy-6-methoxy-2-phenylchromen-4-one inhibits the reaction [Ethanol results in increased activity of GPT protein] (PMID 29476730)
- HIF1A protein inhibits the reaction [5,7-dihydroxy-6-methoxy-2-phenylchromen-4-one inhibits the reaction [Ethanol results in increased activity of GPT protein]] (PMID 29476730)
- HIF1A protein inhibits the reaction [5,7-dihydroxy-6-methoxy-2-phenylchromen-4-one inhibits the reaction [Ethanol results in decreased expression of PPARA protein]] (PMID 29476730)
- HIF1A protein inhibits the reaction [5,7-dihydroxy-6-methoxy-2-phenylchromen-4-one inhibits the reaction [Ethanol results in increased expression of IL6 protein]] (PMID 29476730)
- HIF1A protein inhibits the reaction [5,7-dihydroxy-6-methoxy-2-phenylchromen-4-one inhibits the reaction [Ethanol results in increased expression of SREBF1 protein]] (PMID 29476730)
- HIF1A protein inhibits the reaction [5,7-dihydroxy-6-methoxy-2-phenylchromen-4-one inhibits the reaction [Ethanol results in increased expression of TNF protein]] (PMID 29476730)
- 5,7-dihydroxy-6-methoxy-2-phenylchromen-4-one analog inhibits the reaction [Lipopolysaccharides results in increased expression of IL1B mRNA] (PMID 22101131)
- 5,7-dihydroxy-6-methoxy-2-phenylchromen-4-one analog inhibits the reaction [Lipopolysaccharides results in increased secretion of IL1B protein] (PMID 22101131)
- 5,7-dihydroxy-6-methoxy-2-phenylchromen-4-one inhibits the reaction [Lipopolysaccharides results in increased expression of IL1B mRNA] (PMID 23236370)
- 5,7-dihydroxy-6-methoxy-2-phenylchromen-4-one analog inhibits the reaction [Lipopolysaccharides results in increased expression of IL6 mRNA] (PMID 22101131)
- 5,7-dihydroxy-6-methoxy-2-phenylchromen-4-one analog inhibits the reaction [Lipopolysaccharides results in increased secretion of IL6 protein] (PMID 22101131)
- 5,7-dihydroxy-6-methoxy-2-phenylchromen-4-one inhibits the reaction [Ethanol results in increased expression of IL6 protein] (PMID 29476730)
- 5,7-dihydroxy-6-methoxy-2-phenylchromen-4-one inhibits the reaction [Lipopolysaccharides results in increased expression of IL6 mRNA] (PMID 23236370)
- 5,7-dihydroxy-6-methoxy-2-phenylchromen-4-one analog inhibits the reaction [Lipopolysaccharides results in increased phosphorylation of and results in increased degradation of NFKBIA protein] (PMID 22101131)
- 5,7-dihydroxy-6-methoxy-2-phenylchromen-4-one analog inhibits the reaction [Lipopolysaccharides results in increased expression of NOS2 mRNA] (PMID 22101131)
- 5,7-dihydroxy-6-methoxy-2-phenylchromen-4-one analog inhibits the reaction [Lipopolysaccharides results in increased expression of NOS2 protein] (PMID 22101131)
- 5,7-dihydroxy-6-methoxy-2-phenylchromen-4-one analog inhibits the reaction [[Lipopolysaccharides results in increased expression of NOS2 protein] which results in increased abundance of Nitric Oxide] (PMID 22101131)
- 5,7-dihydroxy-6-methoxy-2-phenylchromen-4-one inhibits the reaction [Lipopolysaccharides results in decreased expression of NOS2 protein] (PMID 23236370)
- 5,7-dihydroxy-6-methoxy-2-phenylchromen-4-one inhibits the reaction [Lipopolysaccharides results in increased expression of NOS2 mRNA] (PMID 23236370)
- 5,7-dihydroxy-6-methoxy-2-phenylchromen-4-one inhibits the reaction [Lipopolysaccharides results in increased expression of NOS2 protein] (PMID 23236370)
- 5,7-dihydroxy-6-methoxy-2-phenylchromen-4-one inhibits the reaction [Ethanol results in decreased expression of PPARA protein] (PMID 29476730)
- 5,7-dihydroxy-6-methoxy-2-phenylchromen-4-one analog inhibits the reaction [Lipopolysaccharides results in increased expression of PTGS2 mRNA] (PMID 22101131)
- 5,7-dihydroxy-6-methoxy-2-phenylchromen-4-one analog inhibits the reaction [Lipopolysaccharides results in increased expression of PTGS2 protein] (PMID 22101131)
- 5,7-dihydroxy-6-methoxy-2-phenylchromen-4-one analog inhibits the reaction [[Lipopolysaccharides results in increased expression of PTGS2 protein] which results in increased abundance of Dinoprostone] (PMID 22101131)
- 5,7-dihydroxy-6-methoxy-2-phenylchromen-4-one analog inhibits the reaction [Lipopolysaccharides results in increased localization of RELA protein] (PMID 22101131)
- [5,7-dihydroxy-6-methoxy-2-phenylchromen-4-one co-treated with Ethanol] results in decreased expression of SCD protein (PMID 29476730)
- 5,7-dihydroxy-6-methoxy-2-phenylchromen-4-one inhibits the reaction [Ethanol results in increased expression of SREBF1 protein] (PMID 29476730)
- 5,7-dihydroxy-6-methoxy-2-phenylchromen-4-one inhibits the reaction [Lipopolysaccharides results in increased phosphorylation of STAT1 protein] (PMID 23236370)
- 5,7-dihydroxy-6-methoxy-2-phenylchromen-4-one analog inhibits the reaction [Lipopolysaccharides results in increased expression of TNF mRNA] (PMID 22101131)
- 5,7-dihydroxy-6-methoxy-2-phenylchromen-4-one analog inhibits the reaction [Lipopolysaccharides results in increased secretion of TNF protein] (PMID 22101131)
- 5,7-dihydroxy-6-methoxy-2-phenylchromen-4-one inhibits the reaction [Ethanol results in increased expression of TNF protein] (PMID 29476730)

Effects on cell and tissue processes:
- 5,7-dihydroxy-6-methoxy-2-phenylchromen-4-one inhibits the reaction [Ethanol results in increased alkaline phosphatase activity], in Serum (PMID 29476730)
- 5,7-dihydroxy-6-methoxy-2-phenylchromen-4-one inhibits the reaction [Ethanol results in increased cholesterol biosynthetic process], in Serum (PMID 29476730)
- HIF1A protein inhibits the reaction [5,7-dihydroxy-6-methoxy-2-phenylchromen-4-one inhibits the reaction [Ethanol results in increased cholesterol biosynthetic process]], in Serum (PMID 29476730)
- 5,7-dihydroxy-6-methoxy-2-phenylchromen-4-one inhibits the reaction [Ethanol results in increased inflammatory response], in Liver (PMID 29476730)
- HIF1A protein inhibits the reaction [5,7-dihydroxy-6-methoxy-2-phenylchromen-4-one inhibits the reaction [Ethanol results in increased inflammatory response]], in Liver (PMID 29476730)
- 5,7-dihydroxy-6-methoxy-2-phenylchromen-4-one inhibits the reaction [Ethanol results in increased L-aspartate:2-oxoglutarate aminotransferase activity], in Serum (PMID 29476730)
- HIF1A protein inhibits the reaction [5,7-dihydroxy-6-methoxy-2-phenylchromen-4-one inhibits the reaction [Ethanol results in increased L-aspartate:2-oxoglutarate aminotransferase activity]], in Serum (PMID 29476730)
- 5,7-dihydroxy-6-methoxy-2-phenylchromen-4-one inhibits the reaction [Diazepam results in decreased neuromuscular process controlling balance] (PMID 12818372)
- 5,7-dihydroxy-6-methoxy-2-phenylchromen-4-one inhibits the reaction [Diazepam results in increased relaxation of muscle], in Muscles (PMID 12818372)
- 5,7-dihydroxy-6-methoxy-2-phenylchromen-4-one inhibits the reaction [Ethanol results in increased triglyceride biosynthetic process], in Serum (PMID 29476730)
- HIF1A protein inhibits the reaction [5,7-dihydroxy-6-methoxy-2-phenylchromen-4-one inhibits the reaction [Ethanol results in increased triglyceride biosynthetic process]], in Serum (PMID 29476730)
